NCR3LG1: pathway-derived functional interactions
Reactome functional interaction network. Organism: Homo sapiens.

- NCR3LG1 is functionally linked, without direction, to [same complex, shared input] CD247, FCGR1A, NCR3.